(+)-6a-Hydroxymaackiain (cpd14947) in ModelSEED biochemistry

formula C16H12O6, charge 0, mass 300.0; SMILES Oc1ccc2c(c1)OC[C@]1(O)c3cc4c(cc3O[C@H]21)OCO4; InChIKey GLMPLZUBQDAZEN-CVEARBPZSA-N

Synonyms: (+)-O-demethylpisatin; (6aR,12aR)-6H-[1,3]dioxolo[5,6][1]benzofuro[3,2-c]chromene-3,6a(12aH)-diol; 3,6a-dihydroxy-8,9-methylenedioxypterocarpan; O-demethylpisatin

KEGG C16230; MetaCyc CPD-3942; ChEBI 43129

Formed in:
- (+)-Maackiain => (+)-6a-Hydroxymaackiain (rxn07563)
- NADPH + O2 + H+ + (+)-Maackiain => H2O + NADP + (+)-6a-Hydroxymaackiain (rxn23960)
- (3R,4R)-7,2,4,2'-tetrahydroxy-4',5'-methylenedioxyisoflav-3-ene => H2O + (+)-6a-Hydroxymaackiain (rxn42411)
- O2 + Pisatin + Reduced flavin <=> H2O + Formaldehyde + H+ + Flavin + (+)-6a-Hydroxymaackiain (rxn46685)
- O2 + (+)-Maackiain + Reduced flavin <=> H2O + H+ + Flavin + (+)-6a-Hydroxymaackiain (rxn47277)
Consumed in:
- (+)-6a-Hydroxymaackiain <=> Pisatin (rxn07564)
- S-Adenosyl-L-methionine + (+)-6a-Hydroxymaackiain <=> S-Adenosyl-homocysteine + H+ + Pisatin (rxn23885, EC 2.1.1.270)